Organism: Homo sapiens
EC: 1.6.2.2
General function: Involved in oxidoreductase activity
Specific function: NADH-cytochrome b5 reductases are involved in desaturation and elongation of fatty acids, cholesterol biosynthesis, drug metabolism, and, in erythrocyte, methemoglobin reduction (By similarity). Responsible for NADH-dependent lucigenin chemiluminescence in spermatozoa by reducing both lucigenin and 2-[4-iodophenyl]-3-[4-nitrophenyl]-5-[2,4-disulfophenyl]-2H tetrazolium monosodium salt (WST-1).
Domains: FAD_binding_6 (PF00970), NAD_binding_1 (PF00175)

Reactions:
NADH+ferricytochrome b5 = NAD+Hydrogen Ion + ferrocytochrome b5 (experimental data; R00100)

Associated metabolites:
FAD; NAD; NADH; Hydrogen Ion

Pathways:
Amino sugar and nucleotide sugar metabolism (map00520)

Gene Ontology:
Biological process: sterol biosynthetic process
Cellular component: mitochondrion; membrane
Function: oxidoreductase activity; catalytic activity
Molecular function: cytochrome-b5 reductase activity
Process: oxidation reduction; metabolic process

References:
PMID 15489334, PMID 17081983, PMID 17974005, PMID 10611283, PMID 15858218

Protein: NADH-cytochrome b5 reductase 2 (gene CYB5R2, UniProt Q6BCY4, HMDBP07264, locus 11p15.4); also called b5R.2